Reaction: H+ + NADPH + Stizolobate <-> NADP+ + 4-(L-alanin-3-yl)-2-hydroxy-cis,cis-muconate 6-semialdehyde (SABIO-RK)